Candidate Homo sapiens genes, from OCR of the figure and alias matching: NF2, MST1, SAV1, LATS1
Candidate Mus musculus genes, from OCR of the figure and alias matching: Nf2, Mst1, Sav1, Lats1

Caption: The Hippo pathway.The Hippo pathway can be broadly divided into three main components: upstream regulators (which includes NF2 and RASSF members), a core kinase cascade (MST1/5, NDR) and downstream effectors, primarily the transcriptional co-activators YAP1 and TAZ.The active (phosphorylated) Hippo kinases phosphorylate YAP1 and TAZ [15,16]. As a result, YAP1/TAZ is sequestered in the cytoplasm and subsequently degraded by the proteasome. When Hippo kinases are inactive (either physiologically or due to an epigenetic or genetic abnormality), the YAP1/TAZ are translocated to nucleus [17], interact with transcription factors such as TEAD [18] and lead the expression of many genes controlling cell proliferation, survival, differentiation and migration/invasion.NF2: merlin; Rassf: Ras associated domain family, MAP4Ks: Mitogen-activated protein kinase; MST1/5: mammalian sterile 20‑like kinase; SAV1: Salvador Family WW Domain Containing Protein 1; NDR1/2: nuclear dbf2‑related kinase; LATS1/2: large tumour suppressor 1/2; MOB1: Mps One Binder Kinase Activator-Like 1; YAP, Yes‑Associated Protein; TAZ: Transcriptional coactivator with a PDZ‑binding domain; TEAD: TEA DNA‑binding protein
Paper: The Hippo pathway in clear cell renal cell carcinoma (ccRCC): a nexus with the VHL disruption?. T Waeckel, et al. Transl Oncol. 2026 Apr;66(NA). PMC12966756, F1
Pathway figure: Hippo pathway
